Increased intracelluar Iron accumulation
Key event 2149, AOP-Wiki

Level of organisation: Cellular
Upstream events: Increased LCN2/iron complex  binds to SLC22A17 receptor in neuron
Downstream events: Neuronal dysfunction; Increase, Oxidative Stress

Part of:
- Increased LCN2/iron complex leading to neurological disorders (AOP 498, as key event)
- Excessive iron accumulation leading to neurological disorders (AOP 501, as molecular initiating event)